Regulon: MetR regulon
Organism: Saccharophagus degradans 2-40
Source: RegPrecise 3
Regulator type: Transcription factor
Regulation mode: repressor (activator)
Size: 2 genes in 2 operons
Method: comparative genomics reconstruction; positions are relative to the first gene's start codon
Biological process: Methionine biosynthesis
Effector: Homocysteine
Regulator family: LysR
Regulator locus tag: Sde_0637
Regulog: MetR - Oceanospirillales/Alteromonadales

Regulated operons:
- metR. Sites: GTGAATAAAATTGAT at -44 (score 4.2); ATGAATTTTAATCAT at -13 (score 5.2). Genes: metR (Sde_0637): Homocysteine-responsive transcriptional regulator of methionine metabolism, LysR family.
- metE. Sites: ATGATTAAAATTCAT at -93 (score 5.2); ATCAATTTTATTCAC at -62 (score 4.2). Genes: metE (Sde_0638): 5-methyltetrahydropteroyltriglutamate--homocysteine methyltransferase (EC 2.1.1.14).
